BioModels MODEL2010040003: Oliveira2020 - Glycerol pathway for Acrylic Acid production from glucose (part 1 of 2)

Glycerol pathway for Acrylic Acid production from glucose.

Compartments: cell_cytoplasm (size 1); extracellular (size 100); cell_periplasm (size 0.25)

Species
- ACCOA [cell_cytoplasm]: initial 0.154743
- ACO [cell_cytoplasm]: initial 0.0321498
- ACP [cell_cytoplasm]: initial 0.0143909
- AKG [cell_cytoplasm]: initial 0.59787
- BPG [cell_cytoplasm]: initial 0.0654106
- CIT [cell_cytoplasm]: initial 0.0895305
- DAP [cell_cytoplasm]: initial 0.437094
- E4P [cell_cytoplasm]: initial 0.1313
- F6P [cell_cytoplasm]: initial 0.261766
- FDP [cell_cytoplasm]: initial 0.281808
- FUM [cell_cytoplasm]: initial 0.213115
- G6P [cell_cytoplasm]: initial 0.86113
- GAP [cell_cytoplasm]: initial 0.117183
- GL6P [cell_cytoplasm]: initial 0.00326165
- GLX [cell_cytoplasm]: initial 0.00881041
- ICIT [cell_cytoplasm]: initial 0.105782
- KDPG [cell_cytoplasm]: initial 0.0868177
- MAL [cell_cytoplasm]: initial 1.03215
- NAD [cell_cytoplasm]: initial 1.41154
- NADH [cell_cytoplasm]: initial 0.158456
- NADP [cell_cytoplasm]: initial 0.167837
- NADPH [cell_cytoplasm]: initial 0.0891628
- OAA [cell_cytoplasm]: initial 0.12784
- PEP [cell_cytoplasm]: initial 0.997038
- PGA2 [cell_cytoplasm]: initial 0.378297
- PGA3 [cell_cytoplasm]: initial 0.696274
- PGN [cell_cytoplasm]: initial 0.1316
- PYR [cell_cytoplasm]: initial 0.236891
- Q [cell_cytoplasm]: initial 0.326117
- QH2 [cell_cytoplasm]: initial 0.673883
- R5P [cell_cytoplasm]: initial 0.106842
- RU5P [cell_cytoplasm]: initial 0.341827
- S7P [cell_cytoplasm]: initial 0.141985
- SUC [cell_cytoplasm]: initial 0.216055
- SUCCOA [cell_cytoplasm]: initial 0.0410878
- X5P [cell_cytoplasm]: initial 0.506018
- ei [cell_cytoplasm]: initial 0.000334013
- eiP [cell_cytoplasm]: initial 0.00638116
- eiia [cell_cytoplasm]: initial 0.0142019
- eiiaP [cell_cytoplasm]: initial 0.480569
- eiicb [cell_cytoplasm]: initial 4.7191e-05
- eiicbP [cell_cytoplasm]: initial 0.000342621
- hpr [cell_cytoplasm]: initial 0.000191212
- hprP [cell_cytoplasm]: initial 0.00525081
- icd [cell_cytoplasm]: initial 0.000542744
- icdP [cell_cytoplasm]: initial 0.0514573
- tal [cell_cytoplasm]: initial 0.00278094
- talC3 [cell_cytoplasm]: initial 0.0572191
- tkt [cell_cytoplasm]: initial 0.0138308
- tktC2 [cell_cytoplasm]: initial 0.0561692
- ADP [cell_cytoplasm]: initial 0.598315
- AMP [cell_cytoplasm]: initial 0.186253
- ATP [cell_cytoplasm]: initial 2.5722
- CAMP [cell_cytoplasm]: initial 0.923131
- COA [cell_cytoplasm]: initial 0.5; fixed
- HCO3 [cell_cytoplasm]: initial 1.4; fixed
- P [cell_cytoplasm]: initial 9.76395
- MG [cell_cytoplasm]: initial 1; fixed
- MgADP [cell_cytoplasm]: initial 0.262683; fixed
- MgATP [cell_cytoplasm]: initial 2.37121; fixed
- MgFDP [cell_cytoplasm]: initial 0.0413815; fixed
- ASP [cell_cytoplasm]: initial 1.17
- CYS [cell_cytoplasm]: initial 0.085; fixed
- MN [cell_cytoplasm]: initial 0.3; fixed
- Hin [cell_cytoplasm]: initial 3.16228e-05; fixed
- H2O [cell_cytoplasm]: initial 1; fixed
- O2 [cell_cytoplasm]: initial 0.21; fixed
- FAD [cell_cytoplasm]: initial 0.253914
- FADH2 [cell_cytoplasm]: initial 0.746086
- ACE [cell_cytoplasm]: symbol ACEx; initial 0.000186708
- GLCx [extracellular]: initial 55.5
- Px [extracellular]: initial 10; fixed
- ACEx [extracellular]: symbol ACEx_0; initial 0.000186687
- Hout [cell_periplasm]: initial 5.37448e-05
- GLCp [cell_periplasm]: initial 0.00403337
- Pp [cell_periplasm]: initial 9.99943
- ACEp [cell_periplasm]: initial 0.000186697
- G3P [cell_cytoplasm]: initial 1
- GLY [cell_cytoplasm]: initial 1
- MCOA [cell_cytoplasm]: initial 1
- LGLU [cell_cytoplasm]: initial 1
- BA [cell_cytoplasm]: initial 1
- 3HPA [cell_cytoplasm]: symbol _3HPA; initial 0
- B12 [cell_cytoplasm]: initial 1
- 3HP [cell_cytoplasm]: symbol _3HP; initial 0
- 3HPCOA [cell_cytoplasm]: symbol _3HPCOA; initial 0
- AA [cell_cytoplasm]: initial 0
- AACOA [cell_cytoplasm]: initial 0
- AAp [cell_periplasm]: initial 0
- AAx [extracellular]: initial 0
- MCOAp [cell_periplasm]: initial 0
- MCOAx [extracellular]: initial 0
- BAp [cell_periplasm]: initial 0
- BAx [extracellular]: initial 0
- GLYp [cell_periplasm]: initial 0
- GLYx [extracellular]: initial 0

Reactions
1. PGI: G6P [cell_cytoplasm] <=> F6P [cell_cytoplasm]
   modifiers: PEP [cell_cytoplasm] (lowers the rate), PGN [cell_cytoplasm] (lowers the rate)
   rate = cell * Function_for_PGI(F6P, G6P, Keq, KmF6P, KmG6P, KmPEP, PEP, Vmax, PGN, KmPGN)
   with Keq = 0.36, KmF6P = 0.147, KmG6P = 0.28, KmPEP = 1.999, Vmax = 2.32456, KmPGN = 0.515958
2. PFK: ATP [cell_cytoplasm] + F6P [cell_cytoplasm] <=> ADP [cell_cytoplasm] + FDP [cell_cytoplasm]
   modifiers: PEP [cell_cytoplasm] (lowers the rate), MgADP [cell_cytoplasm] (raises the rate), MgATP [cell_cytoplasm]
   rate = cell * Function_for_PFK(ATP, F6P, FDP, KefrADP, KefrPEP, KeftADP, KeftPEP, Keq, KirADP, KirATP, KirF6P, KirFDP, KitADP, KitATP, KitF6P, KitFDP, KmrADP, KmrATPMg, KmrF6P, KmrFDP, KmtADP, KmtATPMg, KmtF6P, KmtFDP, L0, MgADP, MgATP, PEP, Vmax, Wr, Wt, n)
   with KefrADP = 0.0735264, KefrPEP = 19.98, KeftADP = 9.009, KeftPEP = 0.26026, Keq = 1998, KirADP = 54.945, KirATP = 2.4975e-05, KirF6P = 1.84615, KirFDP = 0.045954, KitADP = 80.08, KitATP = 0.014014, KitF6P = 0.00856856, KitFDP = 50.5505, KmrADP = 0.690009, KmrATPMg = 8.12187e-05, KmrF6P = 2.05205e-05, KmrFDP = 10.01, KmtADP = 2.002, KmtATPMg = 3.34334, KmtF6P = 32.967, KmtFDP = 9.99, L0 = 14.0851, Vmax = 0.185253, Wr = 0.0237041, Wt = 0.146735, n = 4
3. FBA: FDP [cell_cytoplasm] <=> DAP [cell_cytoplasm] + GAP [cell_cytoplasm]
   modifier: PEP [cell_cytoplasm] (lowers the rate)
   rate = cell * Function_for_FBA(DAP, FDP, GAP, Keq, KmDAP, KmFDP, KmGAP, KmPEP, PEP, Vmax)
   with Keq = 0.18981, KmDAP = 0.13001, KmFDP = 0.12012, KmGAP = 0.13001, KmPEP = 0.5, Vmax = 21.6978
4. TPI: DAP [cell_cytoplasm] <=> GAP [cell_cytoplasm]
   rate = cell * Function_for_TPI(DAP, GAP, Keq, KmDAP, KmGAP, Vmax)
   with Keq = 0.270203, KmDAP = 0.01, KmGAP = 1.89301, Vmax = 24.1843
5. GDH: GAP [cell_cytoplasm] + NAD [cell_cytoplasm] + P [cell_cytoplasm] <=> BPG [cell_cytoplasm] + NADH [cell_cytoplasm]
   rate = cell * Function_for_GDH(BPG, GAP, Keq, KmBPG, KmGAP, KmNAD, KmNADH, KmP, NAD, NADH, P, Vmax)
   with Keq = 20, KmBPG = 0.2, KmGAP = 2.47265, KmNAD = 0.0110454, KmNADH = 3.69797, KmP = 0.017, Vmax = 8.66573
6. PGK: ADP [cell_cytoplasm] + BPG [cell_cytoplasm] <=> ATP [cell_cytoplasm] + PGA3 [cell_cytoplasm]
   modifiers: MgADP [cell_cytoplasm] (raises the rate), MgATP [cell_cytoplasm] (lowers the rate)
   rate = cell * Function_for_PGK(BPG, Keq, KmADPMg, KmATPMg, KmBPG, KmPGA3, MgADP, MgATP, PGA3, Vmax)
   with Keq = 99.9925, KmADPMg = 0.085416, KmATPMg = 3.47737, KmBPG = 0.0113296, KmPGA3 = 2.45722, Vmax = 16.1089
7. GPM: PGA3 [cell_cytoplasm] <=> PGA2 [cell_cytoplasm]
   rate = cell * Function_for_GPM(Keq, KmPGA2, KmPGA3, PGA2, PGA3, Vmax)
   with Keq = 0.565818, KmPGA2 = 1.9153, KmPGA3 = 0.115, Vmax = 10.9934
8. ENO: PGA2 [cell_cytoplasm] <=> PEP [cell_cytoplasm]
   rate = cell * Function_for_ENO(Keq, KmPEP, KmPGA2, PEP, PGA2, Vmax)
   with Keq = 3, KmPEP = 0.1, KmPGA2 = 0.1, Vmax = 11.7189
9. PYK: ADP [cell_cytoplasm] + PEP [cell_cytoplasm] => ATP [cell_cytoplasm] + PYR [cell_cytoplasm]
   modifiers: FDP [cell_cytoplasm] (raises the rate), G6P [cell_cytoplasm] (raises the rate), GL6P [cell_cytoplasm] (raises the rate), MgADP [cell_cytoplasm] (raises the rate), MgATP [cell_cytoplasm] (lowers the rate), R5P [cell_cytoplasm] (raises the rate), RU5P [cell_cytoplasm] (raises the rate), S7P [cell_cytoplasm] (raises the rate), SUCCOA [cell_cytoplasm] (lowers the rate), X5P [cell_cytoplasm] (raises the rate)
   rate = cell * Function_for_PYK(ADP, FDP, G6P, GL6P, KefrFDP, KefrG6P, KefrGL6P, KefrR5P, KefrRU5P, KefrS7P, KefrX5P, KeftATP, KeftSUCCOA, KirADP, KirATP, KirPEP, KirPYR, KirPyrATP, KitADP, KitATP, KitPEP, KitPYR, KitPyrATP, KmrADPMg, KmrPEP, KmtADPMg, KmtPEP, L0, MgADP, MgATP, PEP, PYR, R5P, RU5P, S7P, SUCCOA, Vmax, X5P, n)
   with KefrFDP = 0.449149, KefrG6P = 0.158746, KefrGL6P = 0.150482, KefrR5P = 9.33254, KefrRU5P = 1.53591, KefrS7P = 0.0785955, KefrX5P = 0.677374, KeftATP = 3.69117, KeftSUCCOA = 8.26406, KirADP = 0.517585, KirATP = 96.0333, KirPEP = 0.181056, KirPYR = 15.1403, KirPyrATP = 230.781, KitADP = 0.224911, KitATP = 0.039564, KitPEP = 0.465672, KitPYR = 0.2499, KitPyrATP = 11.3691, KmrADPMg = 0.326144, KmrPEP = 5.56368e-07, KmtADPMg = 0.054678, KmtPEP = 0.11475, L0 = 50.4818, Vmax = 0.74716, n = 4
10. ZWF: G6P [cell_cytoplasm] + NADP [cell_cytoplasm] <=> GL6P [cell_cytoplasm] + NADPH [cell_cytoplasm]
   rate = cell * Function_for_ZWF(G6P, GL6P, KdG6P, KdGL6P, Keq, KmG6P, KmGL6P, KmNADP, KmNADPH, NADP, NADPH, Vmax)
   with KdG6P = 0.192, KdGL6P = 0.02, Keq = 6e+10, KmG6P = 0.118525, KmGL6P = 0.328629, KmNADP = 0.0274, KmNADPH = 0.0168, Vmax = 0.2658
11. PGL: GL6P [cell_cytoplasm] <=> PGN [cell_cytoplasm]
   modifier: G6P [cell_cytoplasm] (lowers the rate)
   rate = cell * Function_for_PGL(G6P, GL6P, Keq, KiG6P, KmGL6P, KmPGN, PGN, Vmax)
   with Keq = 42.7572, KiG6P = 2.0001, KmGL6P = 0.022977, KmPGN = 9.99, Vmax = 11.5967
12. GND: NADP [cell_cytoplasm] + PGN [cell_cytoplasm] <=> NADPH [cell_cytoplasm] + RU5P [cell_cytoplasm] + HCO3 [cell_cytoplasm]
   modifiers: ATP [cell_cytoplasm] (lowers the rate), FDP [cell_cytoplasm] (lowers the rate)
   rate = cell * Function_for_GND(ATP, FDP, HCO3, KdHCO3, KdHCO3NADPH, KdNADP, KdNADPH, KdRu5P, KefATP, KefFbP, KefNADPATP, KefNADPFbP, Keq, KmHCO3, KmNADP, KmNADPH, KmPGN, KmRU5P, NADP, NADPH, PGN, RU5P, Vmax)
   with KdHCO3 = 58.8951, KdHCO3NADPH = 9.7257, KdNADP = 0.116989, KdNADPH = 0.00340034, KdRu5P = 0.0440044, KefATP = 0.0650065, KefFbP = 0.0129987, KefNADPATP = 0.139986, KefNADPFbP = 0.00519948, Keq = 49.962, KmHCO3 = 6.41899, KmNADP = 0.049, KmNADPH = 68.3828, KmPGN = 0.093, KmRU5P = 45.1977, Vmax = 4.08105
13. RPE: RU5P [cell_cytoplasm] <=> X5P [cell_cytoplasm]
   rate = cell * Function_for_RPE(Keq, KmRU5P, KmX5P, RU5P, Vmax, X5P)
   with Keq = 1.5015, KmRU5P = 0.872522, KmX5P = 0.893607, Vmax = 6.00103
14. RPI: RU5P [cell_cytoplasm] <=> R5P [cell_cytoplasm]
   modifier: E4P [cell_cytoplasm] (lowers the rate)
   rate = cell * Function_for_RPI(E4P, Keq, KmE4P, KmR5P, KmRU5P, R5P, RU5P, Vmax)
   with Keq = 0.330093, KmE4P = 0.67067, KmR5P = 3.09715, KmRU5P = 4.40263, Vmax = 8
15. X5P_GAP_TKT: tkt [cell_cytoplasm] + X5P [cell_cytoplasm] <=> GAP [cell_cytoplasm] + tktC2 [cell_cytoplasm]
   rate = cell * Function_for_X5P_GAP_TKT(GAP, Keq, X5P, kcat, tkt, tktC2)
   with Keq = 1.001, kcat = 40
16. F6P_E4P_TKT: E4P [cell_cytoplasm] + tktC2 [cell_cytoplasm] <=> F6P [cell_cytoplasm] + tkt [cell_cytoplasm]
   rate = cell * Function_for_F6P_E4P_TKT(E4P, F6P, Keq, kcat, tkt, tktC2)
   with Keq = 0.5005, kcat = 40.0002
17. S7P_R5P_TKT: R5P [cell_cytoplasm] + tktC2 [cell_cytoplasm] <=> S7P [cell_cytoplasm] + tkt [cell_cytoplasm]
   rate = cell * Function_for_S7P_R5P_TKT(Keq, R5P, S7P, kcat, tkt, tktC2)
   with Keq = 0.33033, kcat = 199.979
18. F6P_GAP_TAL: GAP [cell_cytoplasm] + talC3 [cell_cytoplasm] <=> F6P [cell_cytoplasm] + tal [cell_cytoplasm]
   rate = cell * Function_for_F6P_GAP_TAL(F6P, GAP, Keq, kcat, tal, talC3)
   with Keq = 0.11011, kcat = 119.992
19. S7P_E4P_TAL: S7P [cell_cytoplasm] + tal [cell_cytoplasm] <=> E4P [cell_cytoplasm] + talC3 [cell_cytoplasm]
   rate = cell * Function_for_S7P_E4P_TAL(E4P, Keq, S7P, kcat, tal, talC3)
   with Keq = 26.6266, kcat = 99.9991
20. FBP: FDP [cell_cytoplasm] => F6P [cell_cytoplasm] + P [cell_cytoplasm]
   modifiers: AMP [cell_cytoplasm] (lowers the rate), MG [cell_cytoplasm] (raises the rate), MgFDP [cell_cytoplasm] (raises the rate)
   rate = cell * Function_for_FBP(AMP, F6P, FDP, KdFDPMg, KirAMP, KirAMPFDP, KirF6P, KirF6PMg, KirFDP, KirFDPMg, KirFDPMgMg, KirP, KirPF6P, KirPF6PMg, KirPMg, KitAMP, KitAMPFDP, KitF6P, KitF6PMg, KitFDP, KitFDPMg, KitFDPMgMg, KitP, KitPF6P, KitPF6PMg, KitPMg, KmrFDP, KmrMg, KmtFDP, KmtMg, L0, MG, MgFDP, P, Vmax, n)
   with KirAMP = 0.00122122, KirAMPFDP = 0.256256, KirF6P = 1.12112, KirF6PMg = 0.384615, KirFDP = 1.35327, KirFDPMg = 0.75924, KirFDPMgMg = 0.356356, KirP = 3.16316, KirPF6P = 6.60538, KirPF6PMg = 48.4484, KirPMg = 0.856, KitAMP = 0.000255, KitAMPFDP = 690, KitF6P = 0.304, KitF6PMg = 315, KitFDP = 0.043101, KitFDPMg = 0.00642, KitFDPMgMg = 100, KitP = 0.642, KitPF6P = 0.00689, KitPF6PMg = 16.5, KitPMg = 539, KmrFDP = 0.0636141, KmrMg = 0.039039, KmtFDP = 1e-05, KmtMg = 55.055, L0 = 0.000815, Vmax = 0.215583, n = 4
21. PPC: PEP [cell_cytoplasm] + HCO3 [cell_cytoplasm] <=> OAA [cell_cytoplasm] + P [cell_cytoplasm]
   modifiers: ACCOA [cell_cytoplasm] (raises the rate), CIT [cell_cytoplasm] (lowers the rate), FDP [cell_cytoplasm] (raises the rate), FUM [cell_cytoplasm] (lowers the rate), MAL [cell_cytoplasm] (lowers the rate), SUC [cell_cytoplasm] (lowers the rate), ASP [cell_cytoplasm], CYS [cell_cytoplasm] (raises the rate)
   rate = cell * Function_for_PPC(ACCOA, ASP, CIT, CYS, FDP, FUM, HCO3, KdrOAA, KdrPEP, KdtOAA, KdtPEP, KefrACCOA, KefrASP, KefrCIT, KefrCYS, KefrFDP, KefrFDPACCOA, KefrFUM, KefrMAL, KefrSUC, KeftACCOA, KeftASP, KeftCIT, KeftCYS, KeftFDP, KeftFDPACCOA, KeftFUM, KeftMAL, KeftSUC, Keq, KmrHCO3, KmrOAA, KmrP, KmrPEP, KmtHCO3, KmtOAA, KmtP, KmtPEP, L0, MAL, OAA, P, PEP, SUC, Vmax, n)
   with KdrOAA = 4.35404, KdrPEP = 655.591, KdtOAA = 17.9127, KdtPEP = 0.0121991, KefrACCOA = 0.140029, KefrASP = 0.389183, KefrCIT = 34.4277, KefrCYS = 0.000448843, KefrFDP = 9.99126, KefrFDPACCOA = 0.0156251, KefrFUM = 2.7475, KefrMAL = 0.23002, KefrSUC = 22.9834, KeftACCOA = 1.27598, KeftASP = 27.4729, KeftCIT = 0.521945, KeftCYS = 0.977374, KeftFDP = 13.2064, KeftFDPACCOA = 47.7563, KeftFUM = 9.76119, KeftMAL = 0.737283, KeftSUC = 107.18, Keq = 149.705, KmrHCO3 = 0.00219811, KmrOAA = 13.0469, KmrP = 0.663356, KmrPEP = 3.20089, KmtHCO3 = 0.00220031, KmtOAA = 6.80995, KmtP = 0.285131, KmtPEP = 5.12497, L0 = 6.37209e-06, Vmax = 21.439, n = 4.00319
22. PCK: ATP [cell_cytoplasm] + OAA [cell_cytoplasm] <=> ADP [cell_cytoplasm] + PEP [cell_cytoplasm] + HCO3 [cell_cytoplasm]
   modifiers: MgADP [cell_cytoplasm] (lowers the rate), MgATP [cell_cytoplasm] (raises the rate)
   rate = cell * Function_for_PCK(ADP, HCO3, Keq, KmADP, KmATP, KmHCO3, KmOAA, KmPEP, MgADP, MgATP, OAA, PEP, Vmax)
   with Keq = 1.88166, KmADP = 0.04997, KmATP = 0.0600418, KmHCO3 = 2.6319, KmOAA = 0.66966, KmPEP = 0.0699833, Vmax = 8.08777
23. PPS: ATP [cell_cytoplasm] + PYR [cell_cytoplasm] <=> AMP [cell_cytoplasm] + PEP [cell_cytoplasm] + P [cell_cytoplasm]
   modifiers: ADP [cell_cytoplasm] (lowers the rate), AKG [cell_cytoplasm] (lowers the rate), OAA [cell_cytoplasm] (lowers the rate), MG [cell_cytoplasm] (raises the rate), MgADP [cell_cytoplasm] (raises the rate), MgATP [cell_cytoplasm]
   rate = cell * Function_for_PPS(ADP, AKG, AMP, ATP, KdADPMg, KdAMP, KdATPMg, KdATPMgPPS, KdMg, KdP, KdPEP, KdPYR, KefADP, KefAKG, KefATP, KefOAA, Keq, KmAMP, KmATPMg, KmP, KmPEP, KmPYR, MG, MgADP, MgATP, OAA, P, PEP, PYR, Vmax, W, alpha)
   with KdAMP = 1480, KdATPMgPPS = 0.0549, KdMg = 36.9, KdP = 346, KdPEP = 95.7, KdPYR = 2740, KefADP = 0.0283, KefAKG = 0.274, KefATP = 0.000628, KefOAA = 0.796, Keq = 200000, KmAMP = 0.000384, KmATPMg = 0.0549, KmP = 84.4, KmPEP = 20.7, KmPYR = 0.229, Vmax = 0.0163772, W = 10, alpha = 38900
24. MAE: MAL [cell_cytoplasm] + NAD [cell_cytoplasm] => NADH [cell_cytoplasm] + PYR [cell_cytoplasm] + HCO3 [cell_cytoplasm]
   modifiers: ATP [cell_cytoplasm] (lowers the rate), ACCOA [cell_cytoplasm] (lowers the rate), COA [cell_cytoplasm] (raises the rate), MG [cell_cytoplasm] (raises the rate), ASP [cell_cytoplasm] (raises the rate), MN [cell_cytoplasm] (lowers the rate)
   rate = cell * Function_for_MAD(ACCOA, ASP, ATP, COA, KefrACCOA, KefrASP, KefrATP, KefrCOA, KeftACCOA, KeftASP, KeftATP, KeftCOA, KirNAD, KitNAD, KmrMAL, KmrMg, KmrMn, KmrNAD, KmtMAL, KmtMg, KmtMn, KmtNAD, L0, MAL, MG, MN, NAD, Vmax, n)
   with KefrACCOA = 1.83336, KefrASP = 0.362142, KefrATP = 88.9752, KefrCOA = 0.268, KeftACCOA = 0.197, KeftASP = 0.583, KeftATP = 0.26, KeftCOA = 0.268, KirNAD = 0.636457, KitNAD = 0.990398, KmrMAL = 0.212913, KmrMg = 0.191871, KmrMn = 0.272568, KmrNAD = 1.36636, KmtMAL = 0.093, KmtMg = 2.37681, KmtMn = 0.410198, KmtNAD = 0.108, L0 = 19.9, Vmax = 6.64269, n = 4
25. PDH: COA [cell_cytoplasm] + NAD [cell_cytoplasm] + PYR [cell_cytoplasm] <=> ACCOA [cell_cytoplasm] + NADH [cell_cytoplasm] + HCO3 [cell_cytoplasm]
   rate = cell * Function_for_PDH(ACCOA, COA, HCO3, Keq, KmACCOA, KmCOA, KmHCO3, KmNAD, KmNADH, KmPYR, NAD, NADH, PYR, Vmax)
   with Keq = 3138.16, KmACCOA = 10.174, KmCOA = 0.00500461, KmHCO3 = 0.00545112, KmNAD = 0.00999, KmNADH = 6.63512, KmPYR = 2, Vmax = 961.706
26. GLT: ACCOA [cell_cytoplasm] + OAA [cell_cytoplasm] <=> CIT [cell_cytoplasm] + COA [cell_cytoplasm]
   modifiers: ATP [cell_cytoplasm] (lowers the rate), AKG [cell_cytoplasm] (lowers the rate), NADH [cell_cytoplasm] (lowers the rate)
   rate = cell * Function_for_GLT(ACCOA, AKG, ATP, CIT, COA, KdACCOA0, KdcsCIT, KdcsCOA, KdcsOAA, Keq, Ki1AKG, Ki1NADH, Ki2AKG, Ki2NADH, KiATP, KmACCOA0, KmOAA0, KmcsCIT, KmcsCOA, NADH, OAA, Vmax)
   with KdACCOA0 = 0.699309, KdcsCIT = 7.38128, KdcsCOA = 0.00174282, KdcsOAA = 0.154601, Keq = 83067.1, Ki1AKG = 0.0150083, Ki1NADH = 0.000330313, Ki2AKG = 0.256252, Ki2NADH = 0.0504, KiATP = 0.579939, KmACCOA0 = 0.119974, KmOAA0 = 0.00123458, KmcsCIT = 1.15715, KmcsCOA = 9.6344e-05, Vmax = 57.0584
27. ACN_1: CIT [cell_cytoplasm] <=> ACO [cell_cytoplasm]
   modifier: ICIT [cell_cytoplasm] (lowers the rate)
   rate = cell * Function_for_ACN_1(ACO, CIT, ICIT, Keq, KmACO_ACN, KmCIT_ACN, KmICIT_ACN, Vmax)
   with Keq = 0.384503, Vmax = 9.72413
28. ACN_2: ACO [cell_cytoplasm] <=> ICIT [cell_cytoplasm]
   modifier: CIT [cell_cytoplasm] (lowers the rate)
   rate = cell * Function_for_ACN_2(ACO, CIT, ICIT, Keq, KmACO_ACN, KmCIT_ACN, KmICIT_ACN, Vmax)
   with Keq = 3.49183, Vmax = 9.86571
29. ICD: ICIT [cell_cytoplasm] + NADP [cell_cytoplasm] <=> AKG [cell_cytoplasm] + NADPH [cell_cytoplasm] + HCO3 [cell_cytoplasm]
   modifier: icd [cell_cytoplasm] (raises the rate)
   rate = cell * Function_for_ICD(AKG, ICIT, Keq, KmAKG, KmICIT, KmNADP, KmNADPH, NADP, NADPH, icd, kcat)
   with Keq = 28.1631, KmAKG = 0.038038, KmICIT = 0.010989, KmNADP = 0.005994, KmNADPH = 0.000683333, kcat = 2461.97
30. LPD: COA [cell_cytoplasm] + AKG [cell_cytoplasm] + NAD [cell_cytoplasm] => NADH [cell_cytoplasm] + SUCCOA [cell_cytoplasm] + HCO3 [cell_cytoplasm]
   rate = cell * Function_for_LPD(AKG, COA, KdAKG, KmAKG, KmCOA, KmNAD, NAD, Vmax, alpha)
   with KdAKG = 14.9386, KmAKG = 0.020002, KmCOA = 0.0760076, KmNAD = 0.0980098, Vmax = 0.0684413, alpha = 16.4304
31. SK: ADP [cell_cytoplasm] + SUCCOA [cell_cytoplasm] + P [cell_cytoplasm] <=> ATP [cell_cytoplasm] + COA [cell_cytoplasm] + SUC [cell_cytoplasm]
   rate = cell * Function_for_SK(ADP, ATP, COA, Keq, KmADP, KmATP, KmCOA, KmP, KmSUC, KmSUCCOA, P, SUC, SUCCOA, Vmax)
   with Keq = 1.15994, KmADP = 0.00868475, KmATP = 0.102321, KmCOA = 0.255019, KmP = 0.914709, KmSUC = 0.800744, KmSUCCOA = 0.0085, Vmax = 76.8163
32. SDH: FAD [cell_cytoplasm] + SUC [cell_cytoplasm] <=> FUM [cell_cytoplasm] + FADH2 [cell_cytoplasm]
   rate = cell * Function_for_SDH(FUM, KefFUM, KefSUC, Keq, KmFUM, KmQ, KmQH2, KmSUC, FAD, FADH2, SUC, Vmax)
   with KefFUM = 0.067048, KefSUC = 0.0322425, Keq = 2250, KmFUM = 1.36019, KmQ = 0.00160718, KmQH2 = 0.00611663, KmSUC = 0.805727, Vmax = 1.56184
33. FUMA: FUM [cell_cytoplasm] <=> MAL [cell_cytoplasm]
   rate = cell * Function_for_FUMA(FUM, Keq, KmFUM, KmMAL, MAL, Vmax)
   with Keq = 4.99966, KmFUM = 0.6, KmMAL = 0.7, Vmax = 53.3414
34. MQO: MAL [cell_cytoplasm] + Q [cell_cytoplasm] <=> OAA [cell_cytoplasm] + QH2 [cell_cytoplasm]
   rate = cell * Function_for_MQO(Keq, KmMAL, KmOAA, KmQ, KmQH2, MAL, OAA, Q, QH2, Vmax)
   with Keq = 9, KmMAL = 0.435, KmOAA = 75.8036, KmQ = 0.0414, KmQH2 = 8.77942, Vmax = 4.62283
35. MDH: QH2 [cell_cytoplasm] + OAA [cell_cytoplasm] <=> MAL [cell_cytoplasm] + Q [cell_cytoplasm]
   modifiers: NAD [cell_cytoplasm] (lowers the rate), NADH [cell_cytoplasm] (raises the rate)
   rate = cell * Function_for_MDH(Keq, KiNAD, KiNADH, KiOAA, KmMAL, KmNAD, KmNADH, KmOAA, MAL, NAD, NADH, OAA, Vmax)
   with Keq = 100000, KiNAD = 0.0233122, KiNADH = 0.000196981, KiOAA = 2.46446, KmMAL = 0.86, KmNAD = 0.64, KmNADH = 0.003, KmOAA = 0.001, Vmax = 6.11492
36. ACEA: ICIT [cell_cytoplasm] <=> GLX [cell_cytoplasm] + SUC [cell_cytoplasm]
   modifiers: PEP [cell_cytoplasm] (lowers the rate), PGA3 [cell_cytoplasm] (lowers the rate)
   rate = cell * Function_for_ACEA(GLX, ICIT, KdICITsuc, KdPEP, KdPEPglx, KdPEPicit, KdPGA3, KdSUC, Keq, KmGLX, KmICIT, KmSUC, PEP, PGA3, SUC, Vmax)
   with KdICITsuc = 0.00489074, KdPEP = 1.05105, KdPEPglx = 0.0358555, KdPEPicit = 0.164263, KdPGA3 = 0.8, KdSUC = 0.53053, Keq = 8.8088, KmGLX = 0.13013, KmICIT = 0.063063, KmSUC = 0.58941, Vmax = 1.52595
37. ACEB: ACCOA [cell_cytoplasm] + GLX [cell_cytoplasm] <=> COA [cell_cytoplasm] + MAL [cell_cytoplasm]
   rate = cell * Function_for_ACEB(ACCOA, COA, GLX, Keq, KmACCOA, KmCOA, KmGLX, KmMAL, MAL, Vmax)
   with Keq = 230000, KmACCOA = 0.009, KmCOA = 10.5652, KmGLX = 0.021, KmMAL = 15.0572, Vmax = 0.352769
38. ACEK_1: ATP [cell_cytoplasm] + icd [cell_cytoplasm] <=> ADP [cell_cytoplasm] + icdP [cell_cytoplasm]
   rate = cell * Function_for_ACEK_1(ADP, ATP, Keq, icd, icdP, k)
   with Keq = 888, k = 1.25457
39. ACEK_2: icdP [cell_cytoplasm] <=> icd [cell_cytoplasm] + P [cell_cytoplasm]
   rate = cell * Function_for_ACEK_2(Keq, P, icd, icdP, k)
   with Keq = 400, k = 0.0332
40. EDD: PGN [cell_cytoplasm] <=> KDPG [cell_cytoplasm]
   rate = cell * Function_for_EDD(KDPG, Keq, KmKDPG, KmPGN, PGN, Vmax)
   with Keq = 1000, KmKDPG = 0.318316, KmPGN = 0.6, Vmax = 0.111359
41. EDA: KDPG [cell_cytoplasm] <=> GAP [cell_cytoplasm] + PYR [cell_cytoplasm]
   rate = cell * Function_for_EDA(GAP, KDPG, Keq, KmGAP, KmKDPG, KmPYR, PYR, Vmax)
   with Keq = 0.5, KmGAP = 86.678, KmKDPG = 0.06, KmPYR = 10, Vmax = 0.0775241
42. NDHI: NADH [cell_cytoplasm] + Q [cell_cytoplasm] + 4 Hin [cell_cytoplasm] <=> NAD [cell_cytoplasm] + QH2 [cell_cytoplasm] + 4 Hout [cell_periplasm]
   modifiers: Hin [cell_cytoplasm], Hout [cell_periplasm]
   rate = Function_for_NDH1(Vmax, Hin, Hout, NADH, Q, NAD, QH2, KeqNDH)
   with Vmax = 23.0735
43. PNT: NAD [cell_cytoplasm] + NADPH [cell_cytoplasm] <=> NADH [cell_cytoplasm] + NADP [cell_cytoplasm]
   rate = cell * Function_for_PNT(Keq, NAD, NADH, NADP, NADPH, k)
   with Keq = 0.181891, k = 2.49441
44. ADK: AMP [cell_cytoplasm] + ATP [cell_cytoplasm] <=> 2 ADP [cell_cytoplasm]
   rate = cell * Function_for_ADK(ADP, AMP, ATP, Keq, k)
   with Keq = 0.962758, k = 0.242256
45. ATP_SYN: ADP [cell_cytoplasm] + P [cell_cytoplasm] + 4 Hout [cell_periplasm] <=> ATP [cell_cytoplasm] + 4 Hin [cell_cytoplasm]
   modifiers: Hin [cell_cytoplasm], Hout [cell_periplasm]
   rate = Function_for_ATP_SYN(Vmax, Hin, Hout, ADP, P, ATP, Keq)
   with Vmax = 108.733, Keq = 49.8315
46. CYA: ATP [cell_cytoplasm] <=> CAMP [cell_cytoplasm] + 2 P [cell_cytoplasm]
   modifier: eiiaP [cell_cytoplasm] (raises the rate)
   rate = cell * Function_for_CYA(ATP, CAMP, Keq, P, k, eiiaP, KaeiiaP)
   with Keq = 2591.19, k = 0.00414418, KaeiiaP = 0.180981
47. DOS: CAMP [cell_cytoplasm] <=> AMP [cell_cytoplasm]
   rate = cell * Function_for_DOS(AMP, CAMP, Keq, k)
   with Keq = 674.242, k = 0.00828
48. ACK: ACP [cell_cytoplasm] + ADP [cell_cytoplasm] <=> ACE [cell_cytoplasm] + ATP [cell_cytoplasm]
   rate = cell * Function_for_ACK(ACEx, ACP, ADP, ATP, Keq, KmACE, KmACP, KmADP, KmATP, Vmax, cell)
   with Keq = 174, KmACE = 7, KmACP = 0.16, KmADP = 0.5, KmATP = 0.07, Vmax = 7.23
49. ACS: ACE [cell_cytoplasm] + ATP [cell_cytoplasm] + COA [cell_cytoplasm] => ACCOA [cell_cytoplasm] + AMP [cell_cytoplasm] + 2 P [cell_cytoplasm]
   rate = cell * Function_for_ACS(ACEx, ATP, COA, KmACE, KmATP, KmCOA, Vmax, cell)
   with KmACE = 0.07, KmATP = 0.1, KmCOA = 0.01, Vmax = 7.3
50. PTA: ACCOA [cell_cytoplasm] + P [cell_cytoplasm] <=> COA [cell_cytoplasm] + ACP [cell_cytoplasm]
   rate = cell * Function_for_PTA(ACCOA, ACP, COA, Keq, KiACCOA, KiACP, KiCOA, KiP, KmACP, KmP, P, Vmax)
   with Keq = 0.0053952, KiACCOA = 0.2, KiACP = 0.2, KiCOA = 0.029, KiP = 13.54, KmACP = 0.7, KmP = 6.1, Vmax = 2.7
51. PTS_0: ei [cell_cytoplasm] + PEP [cell_cytoplasm] <=> eiP [cell_cytoplasm] + PYR [cell_cytoplasm]
   rate = cell * Function_for_PTS_0(KmPEP, KmPYR, PEP, PYR, ei, eiP, kF, kR)
   with KmPEP = 0.6, KmPYR = 1, kF = 12000, kR = 8000
52. PTS_1: hpr [cell_cytoplasm] + eiP [cell_cytoplasm] <=> hprP [cell_cytoplasm] + ei [cell_cytoplasm]
   rate = cell * (k1 * hpr * eiP - k2 * hprP * ei)
   with k1 = 200000, k2 = 8000
53. PTS_2: eiia [cell_cytoplasm] + hprP [cell_cytoplasm] <=> eiiaP [cell_cytoplasm] + hpr [cell_cytoplasm]
   rate = cell * (k1 * eiia * hprP - k2 * eiiaP * hpr)
   with k1 = 61000, k2 = 47000
54. PTS_3: eiicb [cell_cytoplasm] + eiiaP [cell_cytoplasm] <=> eiicbP [cell_cytoplasm] + eiia [cell_cytoplasm]
   rate = cell * (k1 * eiicb * eiiaP - k2 * eiicbP * eiia)
   with k1 = 11000, k2 = 4000
55. PTS_4: GLCp [cell_periplasm] + eiicbP [cell_cytoplasm] <=> G6P [cell_cytoplasm] + eiicb [cell_cytoplasm]
   rate = Function_for_PTS_4(G6P, GLCp, KmG6P, KmGLC, cell, eiicb, eiicbP, kF, kR)
   with KmG6P = 2125.91, KmGLC = 0.02, kF = 4000, kR = 1e-05
56. _GLC_FEED: (nothing) => GLCx [extracellular]
   rate = extracellular * Function_for_GLC_FEED(FEED, cell, extracellular)
57. CYTBO: 2 QH2 [cell_cytoplasm] + 8 Hin [cell_cytoplasm] + O2 [cell_cytoplasm] <=> 2 Q [cell_cytoplasm] + 8 Hout [cell_periplasm] + 2 H2O [cell_cytoplasm]
   modifiers: Hin [cell_cytoplasm], Hout [cell_periplasm]
   rate = Function_for_CYTBO(Vmax, Hin, Hout, Keq, O2, QH2, Q)
   with Vmax = 8.54045, Keq = 12.067
58. SQR: FADH2 [cell_cytoplasm] + Q [cell_cytoplasm] <=> FAD [cell_cytoplasm] + QH2 [cell_cytoplasm]
   rate = cell * Function_for_SQR(FADH2, Q, FAD, QH2, Keq, Vmax)
   with Keq = 0.94033, Vmax = 3.41617
59. NDHII: NADH [cell_cytoplasm] + Q [cell_cytoplasm] <=> NAD [cell_cytoplasm] + QH2 [cell_cytoplasm]
   rate = cell * Function_for_NDH2(Vmax, NADH, Q, NAD, QH2, KeqNDH)
   with Vmax = 30.8306
60. GROWTH: 116 G6P [cell_cytoplasm] + 204 E4P [cell_cytoplasm] + 845 PGA3 [cell_cytoplasm] + 1010 OAA [cell_cytoplasm] + 610 AKG [cell_cytoplasm] + 1601 PYR [cell_cytoplasm] + 507 R5P [cell_cytoplasm] + 293 PEP [cell_cytoplasm] + 73 GAP [cell_cytoplasm] + 40 F6P [cell_cytoplasm] + 10169 NADPH [cell_cytoplasm] + 2118 ACCOA [cell_cytoplasm] + 2004 NAD [cell_cytoplasm] + 30508 ATP [cell_cytoplasm] => 10169 NADP [cell_cytoplasm] + 2118 COA [cell_cytoplasm] + 2004 NADH [cell_cytoplasm] + 30508 ADP [cell_cytoplasm] + 30508 P [cell_cytoplasm]
   rate = cell * Function_for_GROWTH(Vmax, G6P, E4P, PGA3, OAA, AKG, PYR, R5P, PEP, GAP, F6P, NADPH, ACCOA, NAD, ATP, KmG6P, KmE4P, KmPGA3, KmOAA, KmAKG, KmPYR, KmR5P, KmPEP, KmGAP, KmF6P, KmNADPH, KmACCOA, KmNAD, KmATP)
   with Vmax = 9.74137, KmG6P = 1.20911, KmE4P = 1.63298, KmPGA3 = 0.0764619, KmOAA = 0.0248351, KmAKG = 5.11989, KmPYR = 0.00463904, KmR5P = 0.021234, KmPEP = 0.457734, KmGAP = 0.024854, KmF6P = 0.366423, KmNADPH = 3.59774, KmACCOA = 0.0494404, KmNAD = 2.82239, KmATP = 0.0468266